Organism: Homo sapiens
Source: CollecTRI2
Regulator class: DNA-binding transcription factor
Content: signed links from curated resources and from text mining of abstracts (ExTRI2); counts in brackets are statements of an increase or a decrease

Activated targets (34):
- ABCB1 (ATP binding cassette subfamily B member 1): ExTRI2; PMID 29660518
- ABCC1 (ATP binding cassette subfamily C member 1 (ABCC1 blood group)): ExTRI2 (3 up, 0 down); PMID 27779650, 29660518
- ABCG2 (ATP binding cassette subfamily G member 2 (JR blood group)): ExTRI2 (3 up, 0 down); PMID 27779650, 29660518
- AKR1C3 (aldo-keto reductase family 1 member C3): ExTRI2; PMID 34568444
- ALX3 (ALX homeobox 3): ExTRI2; PMID 11518511
- ALX4 (ALX homeobox 4): ExTRI2 (2 up, 0 down); PMID 11518511, 20625746
- ANGPTL3 (angiopoietin like 3): ExTRI2; PMID 19022763
- CASP8AP2 (caspase 8 associated protein 2): GEREDB; PMID 14697356
- CCND1 (cyclin D1): ExTRI2 (4 up, 0 down); PMID 20599537, 11064450, 15580301
- CCND2 (cyclin D2): ExTRI2; PMID 15067010
- CCND3 (cyclin D3): ExTRI2; PMID 15067010
- CCNL2 (cyclin L2): ExTRI2; PMID 15580301
- DHDDS (dehydrodolichyl diphosphate synthase subunit): ExTRI2; PMID 32178630
- E2F1 (E2F transcription factor 1): ExTRI2; PMID 15067010
- FLI1 (Fli-1 proto-oncogene, ETS transcription factor): ExTRI2 (4 up, 0 down); PMID 20599537
- FOSL1 (FOS like 1, AP-1 transcription factor subunit): ExTRI2 (2 up, 0 down); PMID 15580301, 11064450
- GPX3 (glutathione peroxidase 3): ExTRI2; PMID 22508837
- HBB (hemoglobin subunit beta): ExTRI2; PMID 8639890
- HOXB2 (homeobox B2): ExTRI2; PMID 11518511, 9012503
- HOXB5 (homeobox B5): ExTRI2 (2 up, 0 down); PMID 10668976
- HOXB9 (homeobox B9): ExTRI2; PMID 10668976
- IGFBP1 (insulin like growth factor binding protein 1): SIGNOR (2 up, 0 down); PMID 12489992
- IRX5 (iroquois homeobox 5): ExTRI2; PMID 12701098
- ITGA2B (integrin subunit alpha 2b): GEREDB; PMID 20599537
- ITGB3 (integrin subunit beta 3): ExTRI2, GEREDB (2 up, 0 down); PMID 20599537
- JUNB (JunB proto-oncogene, AP-1 transcription factor subunit): ExTRI2 (2 up, 0 down); PMID 15580301, 11064450
- MPL (MPL proto-oncogene, thrombopoietin receptor): ExTRI2 (3 up, 0 down); PMID 20599537
- PGP (phosphoglycolate phosphatase): ExTRI2 (2 up, 0 down); PMID 27779650
- PGR (progesterone receptor): NTNU Curated; PMID 10875927
- RUNX1 (RUNX family transcription factor 1): ExTRI2 (5 up, 0 down); PMID 28626363, 21343615, 24030384
- SNAI1 (snail family transcriptional repressor 1): ExTRI2; PMID 32178630
- STARD13 (StAR related lipid transfer domain containing 13): ExTRI2; PMID 29085460
- ZEB1 (zinc finger E-box binding homeobox 1): ExTRI2; PMID 32178630
- ZFPM1 (zinc finger protein, FOG family member 1): ExTRI2 (2 up, 0 down); PMID 20599537

Repressed targets (8):
- CTNNB1 (catenin beta 1): ExTRI2 (0 up, 2 down); PMID 33479226
- CD44 (CD44 molecule (IN blood group)): ExTRI2; PMID 11984874
- PRDM16 (PR/SET domain 16): ExTRI2, NTNU Curated (1 up, 3 down); PMID 25082879
- RAP1A (RAP1A, member of RAS oncogene family): ExTRI2; PMID 11960701
- GMNN (geminin DNA replication inhibitor): ExTRI2 (0 up, 6 down); PMID 21098278, 23207902
- LINC00629 (long independently transcribed non-coding RNA 629): ExTRI2 (0 up, 2 down); PMID 38182548
- MYC (MYC proto-oncogene, bHLH transcription factor): ExTRI2 (1 up, 6 down); PMID 11250656, 35211403, 26923762, 10085075
- MYB (MYB proto-oncogene, transcription factor): ExTRI2 (0 up, 4 down); PMID 20599537

Targets with no sign in the literature, given a positive sign by the database's default rules (21):
- AHR (aryl hydrocarbon receptor): ExTRI2; PMID 21343615
- AXIN1 (axin 1): GEREDB; PMID 18257073
- CBX7 (chromobox 7): ExTRI2; PMID 19022763
- CCN3 (cellular communication network factor 3): ExTRI2; PMID 21343615
- CCNB1 (cyclin B1): ExTRI2; PMID 26923762
- CD34 (CD34 molecule): ExTRI2; PMID 20404135
- ERG (ETS transcription factor ERG): ExTRI2; PMID 21343615
- GATA2 (GATA binding protein 2): ExTRI2; PMID 21343615
- GFI1 (growth factor independent 1 transcriptional repressor): ExTRI2; PMID 21343615
- HEMGN (hemogen): ExTRI2; PMID 21343615, 20393131, 22705319
- LMO2 (LIM domain only 2): ExTRI2; PMID 21343615
- MAX (MYC associated transcriptional regulator X): ExTRI2; PMID 26923762
- MEIS1 (Meis homeobox 1): ExTRI2; PMID 21343615
- PBX1 (PBX homeobox 1): ExTRI2; PMID 21343615
- PROM1 (prominin 1): TRRUST; PMID 15735039
- PTPRC (protein tyrosine phosphatase receptor type C): ExTRI2; PMID 20404135
- RARB (retinoic acid receptor beta): TFactS
- SOX4 (SRY-box transcription factor 4): ExTRI2; PMID 20404135
- TAL1 (TAL bHLH transcription factor 1, erythroid differentiation factor): ExTRI2; PMID 21343615
- TFRC (transferrin receptor): ExTRI2; PMID 25485690
- TP53 (tumor protein p53): ExTRI2; PMID 26923762

Regulator: HOXB4 (homeobox B4)
